Pathway figure: Cancer Cell Dormancy – Another Hallmark of Cancer?
Paper: Mechanisms of Cancer Cell Dormancy – Another Hallmark of Cancer?. Albert C. Yeh, et al. Cancer Res. ;75(23):5014-5022. PMC4668214, Figure 2

Caption: Cellular dormancy is governed by a combination of external and internal cues. Current literature supports the role of integrin receptor signaling as a pivotal event that leads to the activation of Ras-ERK/MAPK and PI(3)K-AKT pathways, thereby maintaining cell cycle progression. Down-regulation of integrin signaling is a critical driver of cellular dormancy and can be influenced by the composition of extracellular matrix. Intrinsic signaling through the stress pathway uPAR/p38 can also shift the balance towards cellular dormancy through downregulation of the MAPK pathway.
